L-threonine degradation via propanoate pathway in Staphylococcus aureus (strain Mu50 / ATCC 700699)

Class: Amino-acid degradation

Sub-pathway: propanoate from L-threonine
Step 1 of 4: L-threonine dehydratase catabolic TdcB, gene tdcB (SAV1438), UniProt Q99U50, EC 4.3.1.19
  L-threonine = 2-oxobutanoate + NH4(+) [RHEA:22108]
  Cofactors: pyridoxal 5'-phosphate
  Regulation: Each protein molecule can bind up to four molecules of AMP, which act as an allosteric activator to the enzyme.
